Pathway figure: Resveratrol Prevents Ammonia Toxicity in Astroglial Cells
Paper: Resveratrol Prevents Ammonia Toxicity in Astroglial Cells. Larissa Daniele Bobermin, et al. PLoS One. 2012;7(12):e52164. PMC3528750, F10
Text mining of the figure suggests these Homo sapiens genes: PRKACG, PRKACA, PRKACB, MAPK1, PRKAR1A, IL6, NFKB1, S100B, PRKAR1B, PRKAR2A, TNF, PRKAR2B, IL18, MAPK3

Caption: Ammonia induces increase in intracellular ROS production and cytokines, probably through cAMP/PKA, ERK and NO. Resveratrol (RSV) decreases the levels of ROS and cytokines. The protective mechanism by which resveratrol prevents cytokines production is through inhibition of ERK signaling pathway and NF-κB and reduction of NO levels. Thus, RSV protects astroglial cells against ammonia-induced oxidative stress and/or cytokines release.
